terpentecin biosynthesis (MetaCyc pathway; reactions matched in BKMS-react)

- terpentedienyl-diphosphate synthase (EC 5.5.1.15): geranylgeranyl diphosphate = terpentedienyl diphosphate
   note: natural substrates
   ids: MetaCyc RXN-9456; BRENDA BR48916
- no enzyme assigned: terpentetriene + dioxygen = terpentecin
   note: There is no information regarding the conversion from |FRAME: CPD-10114| to |FRAME: CPD-10115|.; natural substrates
   ids: MetaCyc RXN-9460
- terpentetriene synthase (EC 4.2.3.36): terpentedienyl diphosphate = terpentetriene + diphosphate
   note: natural substrates
   ids: MetaCyc RXN-9455; BRENDA BR48914
Gene names in square brackets are Swiss-Prot proteins with that EC number.